Target: Erythrocyte urea transporter
Class: transporter
Family: SLC14 family of facilitative urea transporters
Genes: human SLC14A1; mouse Slc14a1; rat Slc14a1

Ligands:
compound 1a [PMID: 23597791] (inhibitor, inhibition; pIC50 8.0; human; PMID 23597791)
compound 1a [PMID: 23597791] (inhibitor, inhibition; pIC50 7.6; mouse; PMID 23597791)
compound 8ay [PMID: 29589443] (inhibitor, inhibition; pIC50 5.7; rat; PMID 29589443)
compound E3 (inhibitor, inhibition; pIC50 8.1; rat; PMID 40299675, 40523902)
compound E3 (inhibitor, inhibition; pIC50 7.6; human; PMID 40299675, 40523902)
compound E3 (inhibitor, inhibition; pIC50 7.3; mouse; PMID 40299675, 40523902)